Organism: Campylobacter concisus (strain 13826)

Member: Phosphatidylglycerol--prolipoprotein diacylglyceryl transferase, gene lgt (Ccon26_14240), UniProt A7ZER3, EC 2.5.1.145
  L-cysteinyl-[prolipoprotein] + a 1,2-diacyl-sn-glycero-3-phospho-(1'-sn-glycerol) = an S-1,2-diacyl-sn-glyceryl-L-cysteinyl-[prolipoprotein] + sn-glycerol 1-phosphate + H(+) [RHEA:56712]
  Location: Cell inner membrane; Multi-pass membrane protein
  Function: Catalyzes the transfer of the diacylglyceryl group from phosphatidylglycerol to the sulfhydryl group of the N-terminal cysteine of a prolipoprotein, the first step in the formation of mature lipoproteins.
  Evidence for the pathway: by sequence model

Pathway: lipoprotein biosynthesis (diacylglyceryl transfer) (protein modification) in Campylobacter concisus (strain 13826).
